MNXR156393: Exchange of 5, 8, 11, 14, 17-Eicosapentenoic Acid

Reaction: 5,8,11,14,17-Eicosapentenoic Acid (MNXM744455) [side 1] = 5,8,11,14,17-Eicosapentenoic Acid (MNXM744455) [side 2]
Mass and charge balanced. Transport between compartments.
Compounds:
- 5,8,11,14,17-Eicosapentenoic Acid (MNXM744455; biggM:5eipenc), C20H29O2, charge -1, SMILES CCCC/C=C/C/C=C/C/C=C/C/C=C/C/C=C/CC(=O)[O-]

The same reaction in each source database:
- BiGG EX_5eipenc_e (Exchange of 5, 8, 11, 14, 17-Eicosapentenoic Acid): 5,8,11,14,17-Eicosapentenoic Acid [model boundary] = 5,8,11,14,17-Eicosapentenoic Acid [extracellular]
